Organism: Homo sapiens
Source: HGNC, mainclass

Members (22):
1. UGT1A1, UGT1A10, UGT1A3, UGT1A4, UGT1A5, UGT1A6, UGT1A7, UGT1A8, UGT1A9, UGT2A1, UGT2A2, UGT2A3, UGT2B10, UGT2B11, UGT2B15, UGT2B17, UGT2B28, UGT2B4, UGT2B7, UGT3A1, UGT3A2, UGT8

Category: UDP glucuronosyltransferases